SRD5A3 (Homo sapiens): relations recorded in KEGG
The pairs below are inferred automatically from reactions and complexes. Any citations are for those, not for the pair itself.

SRD5A3 catalyses a step that follows the step catalysed by ACAD8; ACADM; ACADS; ACADSB; ACOX2; CHDH; DEGS1; FADS2; SCD5; SCLY; SDHA.
SRD5A3 catalyses a step that precedes the step catalysed by ACAD8; ACADM; ACADS; ACADSB; ACOX2; CHDH; DEGS1; FADS2; SCD5; SCLY; SDHA.